Pathway figure: Parkinson's Disease Gene Therapy: Success by Design Meets Failure by Efficacy
Paper: Parkinson's Disease Gene Therapy: Success by Design Meets Failure by Efficacy. Raymond T Bartus, et al. Mol Ther. 2014 Mar;22(3):487-497. PMC3944322, F1
Possible Homo sapiens genes, matched automatically to the figure's text: NRTN, GDNF, TH

Caption: Illustration of Parkinson's disease gene therapy strategies to date.(a) In a sagittal slice of the human brain, dopaminergic pathways are depicted projecting within various deep-brain basal ganglia structures particularly affected in Parkinson's disease (PD), such as the substantia nigra (SN) projecting to the striatum (STR). (b) In the first gene therapy (GT) clinical trial for PD, adeno-associated virus (AAV) carrying genes encoding for glutamic acid decarboxylase (GAD), a gamma-aminobutyric acid (GABA)-producing enzyme, were delivered to the subthalamic nucleus (STN), to neurons projecting to, and ostensibly inhibiting hyperactive putaminal (PUT) neurons of the striatum. (c,d) The majority of PD GT clinical trials to date, including those incorporating neurotrophic factors (NRTN, GDNF) and dopamine-producing enzymes (AADC, TH) have targeted the therapeutic vector to striatal neurons, relying on retrograde transport to the SN cell bodies to achieve maximal therapeutic response. Delivery of the therapeutic vector directly to cell bodies of the SN has been used as an alternative or complementary strategy to overcome the transport deficiences in this pathological brain tissue in an attempt enhance therapeutic response. (e) One of the two major STR/SN gene therapy approaches involves expression and secretion of neurotrophic factors glial-derived neurotrophic factor (GDNF) or neurturin (NRTN) in SN neurons projecting to the striatum, and thereby attempting to repair the SN-STR dopamine pathway and restore its function. The other GT approach in this system relies on expression of enzymes aromatic L-amino acid decarboxylase (AADC) or tyrosine hydroxylase (TH), each of which is involved in the synthesis of dopamine from neurochemical substrates found in in striatum-projecting neurons.
